pacsin1b (ZFIN:ZDB-GENE-050913-35)
Organism: Danio rerio
Type: Gene Ontology causal activity model

Annotated activities:
- pacsin1b acts causally upstream of or within auditory receptor cell stereocilium organization [mutant phenotype: PMID 23203810]